EC 1.1.1.394: aurachin B dehydrogenase

Class: Oxidoreductases (EC 1.-.-.-) > Acting on the CH-OH group of donors (EC 1.1.-.-) > With NAD(+) or NADP(+) as acceptor (EC 1.1.1.-)
Reaction catalysed:
- aurachin B + NAD(+) + H2O = 4-hydroxy-2-methyl-3-oxo-4-[(2E,6E)-farnesyl]-3,4-dihydroquinoline 1-oxide + NADH
Rhea reactions: aurachin B + NAD(+) + H2O = 4-hydroxy-2-methyl-3-oxo-4-[(2E,6E)-farnesyl]-3,4-dihydroquinoline 1-oxide + NADH (RHEA:48720)
Comments:
- The enzyme from the bacterium Stigmatella aurantiaca catalyzes the final step in the conversion of aurachin C to aurachin B.
- In vivo the enzyme catalyzes the reduction of 4-hydroxy-2-methyl-3-oxo-4-[(2E,6E)-farnesyl]-3,4-dihydroquinoline-1-oxide to form 2-methyl-1-oxo-4-[(2E,6E)-farnesyl]-3,4-dihydroquinoline-3,4-diol (note that the reactions written above proceed from right to left), which then undergoes a spontaneous dehydration to form aurachin B.

Swiss-Prot proteins (1 in 1 organisms):
- Allostigmatella aurantiaca (Stigmatella aurantiaca): auaH (H1ZZB0)
